Organism: Picosynechococcus sp. (strain ATCC 27264 / PCC 7002 / PR-6) (Agmenellum quadruplicatum)

Sub-pathway: L-valine from pyruvate
Step 2 of 4: Ketol-acid reductoisomerase (NADP(+)), gene ilvC (SYNPCC7002_A1278), UniProt B1XL20, EC 1.1.1.86
  (2R)-2,3-dihydroxy-3-methylbutanoate + NADP(+) = (2S)-2-acetolactate + NADPH + H(+) [RHEA:22068]
  (2R,3R)-2,3-dihydroxy-3-methylpentanoate + NADP(+) = (S)-2-ethyl-2-hydroxy-3-oxobutanoate + NADPH + H(+) [RHEA:13493]
  Cofactors: Mg(2+)
  Function: Involved in the biosynthesis of branched-chain amino acids (BCAA). Catalyzes an alkyl-migration followed by a ketol-acid reduction of (S)-2-acetolactate (S2AL) to yield (R)-2,3-dihydroxy-isovalerate. In the isomerase reaction, S2AL is rearranged via a Mg-dependent methyl migration to produce 3-hydroxy-3-methyl-2-ketobutyrate (HMKB). In the reductase reaction, this 2-ketoacid undergoes a metal-dependent reduction by NADPH to yield (R)-2,3-dihydroxy-isovalerate.
  Evidence for the pathway: by sequence model

Pathway: L-valine biosynthesis (amino-acid biosynthesis) in Picosynechococcus sp. (strain ATCC 27264 / PCC 7002 / PR-6) (Agmenellum quadruplicatum).
